Reaction: (3S)-citramalate = mesaconate + H2O
Mass and charge balanced.
Compounds:
- (3S)-citramalate (MNXM1364398; chebi:30936), C5H6O5, charge -2, SMILES C[C@](O)(CC(=O)[O-])C(=O)[O-]
- mesaconate (MNXM1371057; chebi:36986), C5H4O4, charge -2, SMILES C/C(=C\C(=O)[O-])C(=O)[O-]
- H2O (WATER; mnx:WATER), H2O, charge 0, SMILES [H]O[H]

The same reaction in each source database:
- KEGG: (S)-2-Methylmalate <=> Mesaconate + H2O
- MetaCyc: (S)-citramalate <=> H2O + mesaconate
- Rhea: (3S)-citramalate = mesaconate + H2O
- ModelSEED: S-Citramalate = H2O + Mesaconate
- VMH: Water + Mesaconate => (S)-Citramalate

Names: (S)-2-methylmalate hydro-lyase; (S)-2-Methylmalate hydro-lyase; (+)-citramalate hydro-lyase; (+)-citramalic hydro-lyase; (S)-2-methylmalate dehydratase; (S)-2-methylmalate hydro-lyase (2-methylfumarate-forming); L-citramalate hydrolase; R03693; citramalate dehydratase; mesaconase; mesaconate hydratase; mesaconate mesaconase
EC numbers: 4.2.1.34 ((S)-2-methylmalate dehydratase)
Source identifiers: KEGG R03693, MetaCyc S-2-METHYLMALATE-DEHYDRATASE-RXN, Rhea 13529, ModelSEED rxn02622, VMH MESCONH
MetaNetX MNXR108346
